Caption: Framework for Evaluating and Managing Cardiovascular Sequelae of COVID-19 in AdultsGold and purple boxes = COVID-19 symptoms. Orange boxes = cardiac testing. Red and blue boxes = diagnoses (sequelae). ∗Includes elevated cTn; ECG with diffuse T-wave inversion, ST-segment elevation without reciprocal ST-segment depression, and/or prolongation of the QRS complex duration; and echocardiogram with ventricular wall motion abnormalities, often in a noncoronary distribution, and/or abnormal ventricular strain. †Informed by the presentation and may include coronary angiography for suspected acute coronary syndrome or CT pulmonary angiography for suspected pulmonary embolism (see ). ‡Includes other laboratory testing (eg, complete blood count, basic metabolic panel, C-reactive protein), an ambulatory rhythm monitor, a chest X-ray or CT imaging, and pulmonary function tests, along with additional testing for suspected PASC-CVD or PASC-CVS (see ). §For patients with myocarditis, medical therapy may include immunosuppressive drugs (eg, corticosteroids); for patients with pericardial involvement, medical therapy may include nonsteroidal anti-inflammatory drugs, colchicine, and corticosteroids (see ). ‖See . ¶For patients with PASC-CVS, empiric medical therapy may include a beta-blocker, a non-dihydropyridine calcium-channel blocker, ivabradine, fludrocortisone, and/or midodrine. #Includes maximal-effort exercise testing and/or an ambulatory rhythm monitor (see ). CMR = cardiac magnetic resonance imaging; COVID-19 = novel coronavirus disease 2019; CT = computed tomography; cTn = cardiac troponin; ECG = electrocardiogram, MCS = mechanical circulatory support; PASC = post-acute sequelae of SARS-CoV-2 infection; PASC-CVD = PASC-Cardiovascular Disease; PASC-CVS = PASC-Cardiovascular Syndrome; RTP = return to play; SARS-CoV-2 = severe acute respiratory syndrome coronavirus 2.
Paper: 2022 ACC Expert Consensus Decision Pathway on Cardiovascular Sequelae of COVID-19 in Adults: Myocarditis and Other Myocardial Involvement, Post-Acute Sequelae of SARS-CoV-2 Infection, and Return to Play. , et al. J Am Coll Cardiol. 2022 May 3;79(17):1717-1756. PMC8926109, F2
Pathway figure: 2022 ACC Expert Consensus Decision Pathway on Cardiovascular Sequelae of COVID-19 in Adults: Myocarditis and Other Myocardial Involvement, Post-Acute Sequelae of SARS-CoV-2 Infection, and Return to Play
